CEBPZOS (Homo sapiens): relations recorded in Comparative Toxicogenomics Database

CEBPZOS is affected by Lactic Acid [PMID 30851411]; aflatoxin B1 [PMID 27153756]; cadmium atom [PMID 35301059]; cisplatin [PMID 27392435]; dicrotophos [PMID 28302478]; doxorubicin [PMID 29803840]; valproic acid [PMID 29154799].